Lipids
Caenorhabditis elegans, Comparative Toxicogenomics Database, MeSH D008055

Interactions in context:
- DAF-2 protein mutant form results in increased abundance of Lipids (PMID 25808059)

Effects on cell and tissue processes:
- [amyloid beta-protein (1-42) affects lipid metabolic process] which results in increased abundance of Lipids (PMID 33045309)
- ferulic acid inhibits the reaction [[amyloid beta-protein (1-42) affects lipid metabolic process] which results in increased abundance of Lipids] (PMID 33045309)
